PF 956980
Homo sapiens, Comparative Toxicogenomics Database, MeSH C554945

Interactions in context:
- PF 956980 inhibits the reaction [OSM protein results in increased expression of CCL2 mRNA] (PMID 23968543)
- PF 956980 inhibits the reaction [OSM protein results in increased phosphorylation of and results in increased activity of JAK3 protein] (PMID 23968543)
- PF 956980 inhibits the reaction [OSM protein results in increased phosphorylation of and results in increased activity of STAT1 protein] (PMID 23968543)
